Pseudomonas aeruginosa PA14 (BioModels MODEL2205090001): Biosynthesis of siderophore group nonribosomal peptides
Organism: Pseudomonas aeruginosa UCBPP-PA14
6 reactions and 14 genes.
The model assigns no subsystems; reactions are grouped by the KEGG pathway of their KEGG reaction, so a group may be only a fragment of its pathway.

1. Isochorismate synthase, EC 5.4.4.2
   Chorismate <-> Isochorismate  (cytosol)
   Genes: PA14_09210

2. Isochorismatase, EC 3.3.2.1
   H2O + Isochorismate -> 2,3-Dihydro-2,3-dihydroxybenzoate + Pyruvate  (cytosol)
   Genes: PA14_09450 or PA14_39925

3. rxn04454, EC 4.2.99.21
   Isochorismate -> salicylate + Pyruvate  (cytosol)
   Genes: PA14_09220

4. rPY00220
   Nicotinamide adenine dinucleotide phosphate - reduced + salicylate + 2 L-Cysteine + S-Adenosyl-L-methionine <-> pyochelin + 4 H2O + Nicotinamide adenine dinucleotide phosphate + S-Adenosyl-L-homocysteine  (cytosol)
   Genes: PA14_09240 and PA14_09270 and PA14_09280 and PA14_09290 and PA14_09230

5. rPY00217
   N5 hydroxyL ornithine + 10-Formyltetrahydrofolate -> N5-formyl-N5-hydroxy-L-ornithine + 5,6,7,8-Tetrahydrofolate  (cytosol)
   Genes: PA14_33700

6. rPY00218
   L-2,4-Diaminobutanoate + L-Arginine + L-Glutamate + L-Lysine + 2 N5-formyl-N5-hydroxy-L-ornithine + 2 L-Serine + 2 L-Threonine + L-Tyrosine -> ferribactin + 12 H2O + H+  (cytosol)
   Genes: PA14_33650 and PA14_33630 and PA14_33610 and PA14_33280